# Iopamidol (JP18/USP)
KEGG drug D01797
Also called: Iopamiron (TN); Isovue (TN)

[Properties]
  Formula: C17H22I3N3O8
  Exact mass: 776.8541
  Mol weight: 777.08

[Efficacy]
  Diagnostic aid (radiopaque medium)

[Interactions]
  Drug interaction

[Classification]
  Anatomical Therapeutic Chemical (ATC) classification > V VARIOUS > V08 CONTRAST MEDIA > V08A X-RAY CONTRAST MEDIA, IODINATED > V08AB Watersoluble, nephrotropic, low osmolar X-ray contrast media > V08AB04 Iopamidol
  Therapeutic category of drugs in Japan > 7  Agents not mainly for therapeutic purpose > 72  Intracorporeal diagnostic agents > 721  X-ray contrast media > 7219  Others
  Drugs listed in the Japanese Pharmacopoeia > Chemicals

[Comment]
  Therapeutic category: 7219
  ATC code: V08AB04
  Product: D01797<JP/US>

[Cross-references]
  CAS: 60166-93-0
  PubChem: 7848859
  ChEBI: 31711
  LigandBox: D01797
  NIKKAJI: J18.254K
